MNXR120863: reaction in the MetaNetX namespace

Reaction: aurachin C epoxide (MNXM148095) = 2-hydroxy-1a-methyl-7a-[(2E,6E)-farnesyl]-1a,2-dihydrooxireno[2,3-b]quinolin-7(7aH)-one (MNXM162519)
Mass and charge balanced.
Compounds:
- aurachin C epoxide (MNXM148095; chebi:90889), C25H33NO3, charge 0, SMILES CC(C)=CCC/C(C)=C/CC/C(C)=C/CC12OC1(C)N(O)C1=C(C=CC=C1)C2=O
- 2-hydroxy-1a-methyl-7a-[(2E,6E)-farnesyl]-1a,2-dihydrooxireno[2,3-b]quinolin-7(7aH)-one (MNXM162519; chebi:90890), C25H33NO3, charge 0, SMILES CC(C)=CCC/C(C)=C/CC/C(C)=C/CC1(O)C(=O)C2=C(C=CC=C2)[N+]([O-])=C1C

The same reaction in each source database:
- MetaCyc RXN-17356: aurachin C epoxide => 4-hydroxy-2-methyl-4-[(2E,6E)-3,7,11-trimethyldodeca-2,6,10-trien-1-yl]quinolin-3(4H)-one 1-oxide
- Rhea 49016: aurachin C epoxide = 2-hydroxy-1a-methyl-7a-[(2E,6E)-farnesyl]-1a,2-dihydrooxireno[2,3-b]quinolin-7(7aH)-one
- ModelSEED rxn47172: 2-hydroxy-1a-methyl-7a-[(2E,6E)-farnesyl]-1a,2-dihydrooxireno[2,3-b]quinolin-7(7aH)-one = 4-hydroxy-2-methyl-4-[(2E,6E)-3,7,11-trimethyldodeca-2,6,10-trien-1-yl]quinolin-3(4H)-one 1-oxide
